Pathway figure: Schematic drawing of the suggested intracellular signaling pathways of LIF and OSM receptors in osteoblasts mediating expression of osteoclastogenic factors, osteoclast formation and bone resorption
Paper: Activation of Shc1 Allows Oncostatin M to Induce RANKL and Osteoclast Formation More Effectively Than Leukemia Inhibitory Factor. Emma Persson, et al. Front Immunol. 2019;10:1164. PMC6547810, F8
Text mining of the figure suggests these Homo sapiens genes: LIFR, OSMR, LIF, OSM, JAK1, JAK2, STAT3, SHC1, GRB2

Caption: Schematic drawing of the suggested intracellular signaling pathways of LIF and OSM receptors in osteoblasts mediating expression of osteoclastogenic factors, osteoclast formation and bone resorption. Common LIFR/OSMR signaling pathways induced by JAK-mediated phosphorylation of the signal transducer gp130 involve activation of STAT3, as well as activation of JNK through a possible SHP2/Ras/Raf/MAPK cascade (Left). The figure indicates that LIF binds to the LIFR. As discussed in the Introduction section, 2nd paragraph, OSM can also bind to the LIFR to regulate sclerostin expression. In addition to the gp130-mediated pathways common for LIFR and OSMR, the OSM receptor has previously been shown to activate a Shc1-mediated pathway where phosphorylation of the OSMR on Tyr861 results in docking and phosphorylation of the adapter molecule Shc1 (, ). The activated pShc1 is recruited to the Grb2:SoS complex which in turn induces a Ras/Raf/MAPK cascade that ultimately activates ERK. The Shc1-mediated signaling pathway (Right) is suggested to explain the stronger effects by OSM on expression of osteoclastogenic factors, osteoclast formation and bone resorption in comparison to activation of the LIFR:gp130 complex by LIF.
